A compound

Properties
* Formula: C19H18O5
* Exact mass: 326.1154
* Mol weight: 326.34

Classification
* Lipids > PK  Polyketides > PK13 Aromatic polyketides > PK1304 Anthracenes and phenanthrenes

Name of this compound: R1128C
KEGG compound C18842

Cross-references
* CAS: 135161-98-7
* PubChem: 124489516
* ChEBI: 82003
